Reaction: CTP + Dehydroluciferyladenylate <-> Adenosine-5'-tetraphospho-5'-cytosine + Dehydroluciferin (SABIO-RK)

Photinus pyralis: Photinus-luciferin 4-monooxygenase (ATP-hydrolysing) (EC 1.13.12.7), P08659. Source: pH opposite effects on synthesis of dinucleoside polyphosphates and on oxidation reactions catalyzed by firefly luciferase (PMID 12753901).
  - CTP + Dehydroluciferyladenylate => Dehydroluciferin + Adenosine-5'-tetraphospho-5'-cytosine; pH 5; concentration(unknown compound) 0.71 mg/ml, kcat 0.04833 s^-1, concentration(Dehydroluciferyladenylate) 0.00013 M, Km(CTP) 0.00054 M, concentration(CTP) 0.0001 to 0.008 M